Organism: Shewanella sp W3-18-1
Source: RegPrecise 3
Regulator type: RNA regulatory element
Size: 1 genes in 1 operons
Method: comparative genomics reconstruction; positions are relative to the first gene's start codon

Regulated operons:
- Sputw3181_3484. Element: ACTGACGAACAGGTA... at -167 (score 54.9). Genes: Sputw3181_3484: Hypothetical secreted protein.

Regulon: GEMM_RNA_motif regulon
Biological process: Second messenger response
Effector: Cyclic diguanylate
Regulator family: RF01051
Regulog: GEMM_RNA_motif - Shewanellaceae
